Curated chemical-gene interactions, Comparative Toxicogenomics Database
Organism: Homo sapiens

Interactions in context:
- the compound inhibits the reaction [Digoxin results in increased expression of ABCB1 protein] (PMID 19647009)
- the compound inhibits the reaction [Ouabain results in increased expression of ABCB1 protein] (PMID 19647009)
- the compound inhibits the reaction [TGFB1 protein results in increased expression of ACTA2 mRNA] (PMID 15703175)
- the compound inhibits the reaction [[kallidin, des-Arg(10)- results in increased activity of BDKRB1 protein] which results in increased abundance of Calcium] (PMID 15703175)
- the compound inhibits the reaction [kallidin, des-Arg(10)- results in increased expression of CCN2 mRNA] (PMID 15703175)
- the compound inhibits the reaction [TGFB1 protein results in increased expression of CCN2 mRNA] (PMID 15703175)
- the compound inhibits the reaction [TGFB1 protein results in increased expression of COL1A1 mRNA] (PMID 15703175)
- the compound inhibits the reaction [bufalin results in increased expression of FOS mRNA] (PMID 10712238)
- the compound inhibits the reaction [Digoxin affects the localization of HIF1A protein] (PMID 19647009)
- the compound inhibits the reaction [Digoxin results in increased phosphorylation of HIF1A protein] (PMID 19647009)
- the compound inhibits the reaction [Ouabain affects the localization of HIF1A protein] (PMID 19647009)
- the compound inhibits the reaction [Ouabain results in increased phosphorylation of HIF1A protein] (PMID 19647009)
- the compound inhibits the reaction [bufalin results in increased expression of IL1B mRNA] (PMID 10712238)
- the compound inhibits the reaction [bufalin results in increased phosphorylation of MAPK1 protein] (PMID 10712238)
- the compound inhibits the reaction [bufalin results in increased phosphorylation of MAPK3 protein] (PMID 10712238)
- the compound inhibits the reaction [SLC8A1 protein results in increased susceptibility to Chlorodiphenyl (54% Chlorine)] (PMID 16009740)

Effects on cell and tissue processes:
- the compound inhibits the reaction [Silver Nitrate results in increased positive regulation of necrotic cell death], in A549 Cells (PMID 32367270)

Compound: 2-(2-(4-(4-nitrobenzyloxy)phenyl)ethyl)isothiourea methanesulfonate (MeSH C101670)
